iSDY_1059: Transport, Outer Membrane
Organism: Shigella dysenteriae Sd197
39 reactions and 16 genes.

1. N-acetylneuraminate transport via diffusion (extracellular to periplasm) (ACNAMtex)
   N-Acetylneuraminate [extracellular space] <=> N-Acetylneuraminate [periplasm]
   Genes: ompF or ompC

2. Adenosine transport via diffusion (extracellular to periplasm) (ADNtex)
   Adenosine [extracellular space] <=> Adenosine [periplasm]
   Genes: tsx

3. Adenosylcobalimin transport via ton system (extermal) (ADOCBLtonex)
   Adenosylcobalamin [extracellular space] + H+ [periplasm] => Adenosylcobalamin [periplasm] + H+ [cytosol]
   Genes: btuB and (tonB and exbD and exbB)

4. Aerobactin secretion (to extracellular) (ARBTNtex)
   Aerobactin minus Fe3 [periplasm] + H+ [periplasm] => Aerobactin minus Fe3 [extracellular space] + H+ [cytosol]

5. Aerobactin transport via ton system (extracellular) (ARBTNtonex)
   Aerobactin [extracellular space] + H+ [periplasm] => Aerobactin [periplasm] + H+ [cytosol]

6. Chloramphenicol transport via TolC system (CMtpp)
   Chloramphenicol [periplasm] + H+ [periplasm] => Chloramphenicol [extracellular space] + H+ [cytosol]
   Genes: acrA and acrD and tolC

7. Coprogen transport via ton system (extracellular) (CPGNtonex)
   Coprogen [extracellular space] + H+ [periplasm] => Coprogen [periplasm] + H+ [cytosol]
   Genes: fhuE and (tonB and exbD and exbB)

8. Deoxyadenosine transport via diffusion (extracellular to periplasm) (DADNtex)
   Deoxyadenosine [extracellular space] <=> Deoxyadenosine [periplasm]
   Genes: tsx

9. Deoxycytidine transport via diffusion (extracellular to periplasm) (DCYTtex)
   Deoxycytidine [extracellular space] <=> Deoxycytidine [periplasm]
   Genes: tsx

10. Fatty acid (dodecanoate) transport via facilitated irreversible diffusion (extracellular to periplasm) (DDCAtexi)
   Dodecanoate (n-C12:0) [extracellular space] => Dodecanoate (n-C12:0) [periplasm]
   Genes: fadL

11. Doxorubicin transport via TolC system (DOXRBCNtpp)
   Doxorubicin [periplasm] + H+ [periplasm] => Doxorubicin [extracellular space] + H+ [cytosol]
   Genes: acrA and acrD and tolC

12. Deoxyuridine transport via diffusion (extracellular to periplasm) (DURItex)
   Deoxyuridine [extracellular space] <=> Deoxyuridine [periplasm]
   Genes: tsx

13. Fe-enterobactin transport via ton system (extracellular) (FEENTERtonex)
   Fe-enterobactin [extracellular space] + H+ [periplasm] => Fe-enterobactin [periplasm] + H+ [cytosol]
   Genes: fepA and (tonB and exbD and exbB)

14. Ferroxamine transport via ton system (extracellular) (FEOXAMtonex)
   Generic ferrioxamine-Fe-III [extracellular space] + H+ [periplasm] => Generic ferrioxamine-Fe-III [periplasm] + H+ [cytosol]
   Genes: fhuA and (tonB and exbD and exbB)

15. Ferric-dicitrate transport via ton system (extracellular) (FE3DCITtonex)
   Fe(III)dicitrate [extracellular space] + H+ [periplasm] => Fe(III)dicitrate [periplasm] + H+ [cytosol]
   Genes: fecA and (tonB and exbD and exbB)

16. Ferric 2,3-dihydroxybenzoylserine transport via ton system (extracellular) (FE3DHBZStonex)
   Ferric 2,3-dihydroxybenzoylserine [extracellular space] + H+ [periplasm] => Ferric 2,3-dihydroxybenzoylserine [periplasm] + H+ [cytosol]
   Genes: SDY_0792 and tonB and exbD and exbB

17. Fusidic acid transport via TolC system (FUSAtpp)
   Fusidic acid [periplasm] + H+ [periplasm] => Fusidic acid [extracellular space] + H+ [cytosol]
   Genes: acrA and acrD and tolC

18. Fe(III)hydroxamine transport via ton system (extracellular) (FE3HOXtonex)
   Fe(III)hydroxamate [extracellular space] + H+ [periplasm] => Fe(III)hydroxamate [periplasm] + H+ [cytosol]
   Genes: fhuA and (tonB and exbD and exbB)

19. Ferrichrome transport via ton system (extracellular) (FECRMtonex)
   Ferrichrome [extracellular space] + H+ [periplasm] => Ferrichrome [periplasm] + H+ [cytosol]
   Genes: fhuA and (tonB and exbD and exbB)

20. Cobinamide transport via ton system (extermal) (CBItonex)
   Cobinamide [extracellular space] + H+ [periplasm] => Cobinamide [periplasm] + H+ [cytosol]
   Genes: btuB and (tonB and exbD and exbB)

21. Cob(1)alamin transport via ton system (extermal) (CBL1tonex)
   Cob(I)alamin [extracellular space] + H+ [periplasm] => Cob(I)alamin [periplasm] + H+ [cytosol]
   Genes: btuB and (tonB and exbD and exbB)

22. Inosine transport via diffusion (extracellular to periplasm) (INStex)
   Inosine [extracellular space] <=> Inosine [periplasm]
   Genes: tsx

23. Guanine transport via diffusion (extracellular to periplasm) (GUAtex)
   Guanine [extracellular space] <=> Guanine [periplasm]
   Genes: tsx

24. Hexadecanoate transport via facilitated irreversible diffusion (extracellular to periplasm) (HDCAtexi)
   Hexadecanoate (n-C16:0) [extracellular space] => Hexadecanoate (n-C16:0) [periplasm]
   Genes: fadL

25. Hexadecenoate transport via facilitated irreversible diffusion (extracellular to periplasm) (HDCEAtexi)
   Hexadecenoate (n-C16:1) [extracellular space] => Hexadecenoate (n-C16:1) [periplasm]
   Genes: fadL

26. Minocycline transport via TolC system (MINCYCtpp)
   H+ [periplasm] + Minocycline [periplasm] => H+ [cytosol] + Minocycline [extracellular space]
   Genes: acrA and acrD and tolC

27. Myo-inositol phosphate transport via diffusion (extracellular to periplasm) (MINOHPtexi)
   Myo-Inositol hexakisphosphate [extracellular space] => Myo-Inositol hexakisphosphate [periplasm]

28. Octadecanoate transport via facilitated irreversible diffusion (extracellular to periplasm) (OCDCAtexi)
   Octadecanoate (n-C18:0) [extracellular space] => Octadecanoate (n-C18:0) [periplasm]
   Genes: fadL

29. Octadecenoate (n-C18:1) transport via facilitated irreversible diffusion (extracellular to periplasm) (OCDCEAtexi)
   Octadecenoate (n-C18:1) [extracellular space] => Octadecenoate (n-C18:1) [periplasm]
   Genes: fadL

30. Protoheme transport irreversible out via diffusion (periplasm to extracellular) (PHEMEtiex)
   Protoheme [periplasm] => Protoheme [extracellular space]

31. Tetradecanoate transport via facilitated irreversible diffusion (extracellular to periplasm) (TTDCAtexi)
   Tetradecanoate (n-C14:0) [extracellular space] => Tetradecanoate (n-C14:0) [periplasm]
   Genes: fadL

32. Tetradecenoate transport via facilitated irreversible diffusion (extracellular to periplasm) (TTDCEAtexi)
   Tetradecenoate (n-C14:1) [extracellular space] => Tetradecenoate (n-C14:1) [periplasm]
   Genes: fadL

33. Tetracycline transport via TolC system (TTRCYCtpp)
   H+ [periplasm] + Tetracycline [periplasm] => H+ [cytosol] + Tetracycline [extracellular space]
   Genes: acrA and acrD and tolC

34. Uridine transport via diffusion (extracellular to periplasm) (URItex)
   Uridine [extracellular space] <=> Uridine [periplasm]
   Genes: tsx

35. 4-hydroxyphenylacetate transport via diffusion (extracellular to periplasm) (HPAtex)
   4-Hydroxyphenylacetate [extracellular space] <=> 4-Hydroxyphenylacetate [periplasm]
   Genes: ompF or ompC

36. Novobiocin transport via diffusion (extracellular to periplasm) (NOVBCNtex)
   Novobiocin [extracellular space] <=> Novobiocin [periplasm]
   Genes: none (spontaneous)

37. Novobiocin transport via TolC system (NOVBCNtpp)
   H+ [periplasm] + Novobiocin [periplasm] => H+ [cytosol] + Novobiocin [extracellular space]
   Genes: acrA and acrD and tolC

38. Rifampin transport via diffusion (extracellular to periplasm) (RFAMPtex)
   Rifampin [extracellular space] <=> Rifampin [periplasm]
   Genes: none (spontaneous)

39. Rifampin transport via TolC system (RFAMPtpp)
   H+ [periplasm] + Rifampin [periplasm] => H+ [cytosol] + Rifampin [extracellular space]
   Genes: acrA and acrD and tolC

Genes: ompF, ompC, tsx, btuB, tonB, exbD, exbB, acrA, acrD, tolC, fhuE, fadL, fepA, fhuA, fecA, SDY_0792